AATF (Homo sapiens): relations recorded in PhosphoSitePlus

AATF has its phosphorylation controlled by ATM [PMID 17157788]; CHEK2 [PMID 17157788]; CSNK2A1 [PMID 16565220, 18452278, 18669648, 19413330, 19651622, 19690332 and 28 more]; MAPKAPK2 [PMID 22909821].